TNS2 (tensin like C1 domain containing phosphatase (tensin 2))
Signalling relations curated in SPIKE. Organism: Homo sapiens.

Interacts with: ITGB7 [PMID 12606711]; GFI1B (IP) [PMID 16713569]; ITGB3 [PMID 12606711]; ERBB3 [PMID 16273093]; ERBB2 [PMID 16273093]; ITGB1 [PMID 12606711]; ITGB5 [PMID 12606711]